Jak/Stat canonical pathway in human diabetic nephropathy as assessed by Ingenuity Pathway Analysis software
Enhanced Expression of Janus Kinase–Signal Transducer and Activator of Transcription Pathway Members in Human Diabetic Nephropathy. Celine C. Berthier, et al. Diabetes. 2009 Feb;58(2):469-477. PMC2628622, F1

Jak/Stat canonical pathway in human diabetic nephropathy as assessed by Ingenuity Pathway Analysis software. The Jak/Stat family members represented include Jak-1, -2, and -3 and Stat-1, -2, -3, -4, -5A, -5B, and -6. The mRNA expression changes for Jak/Stat family members in early (PIMA Indians, n = 22–24) (left panel) and progressive (European, n = 7–11) (right panel) human diabetic nephropathy (DN) are indicated in red for increased expression and green for decreased expression, compared with the corresponding control group (LD + MCD, n = 7–12). 2000–2008 Ingenuity Systems. All rights reserved. LD, living donor; MCD, minimal change disease.
